ATP6V1A
Type: protein
Organism: Homo sapiens
Identifier: P38606
Protein name: V-type proton ATPase catalytic subunit A

Curated causal relations that act on it:
1. mTORC1 (complex: MTOR, RPTOR, DEPTOR, AKT1S1, MLST8) increases the expression of ATP6V1A (indirect).
  Evidence (PMID 21804531; Mus musculus): These data suggested that V-ATPase mRNA levels were upregulated by mTORC1 through a transcriptional mechanism. Tfeb is required for mTORC1-induced V-ATPase expression.
2. YY1 (Transcriptional repressor protein YY1) increases the expression of ATP6V1A by transcriptional regulation.
  Evidence (PMID 28592880; Homo sapiens): We investigated the relationship between transcription factor YY1 and ATP6V1A, and found that mRNA expression of YY1 had significant correlation with that of ATP6V1A. To validate that YY1 transcriptionally regulates ATP6V1A, we discovered that the ATP6V1A core promoter region contains three YY1 binding sites. Moreover, RNAi-mediated knockdown of YY1 in GC cells significantly decreased ATP6V1A mRNA and protein expression, while YY1 overexpression increased ATP6V1A expression level.
3. bafilomycin A1 (chemical) down-regulates the activity of ATP6V1A by chemical inhibition.
  Evidence (PMID 9572882; Homo sapiens): The macrolide antibiotic bafilomycin A1 is a very potent and specific inhibitor of V-ATPases.